DDX31: innate immunity interactions
Curated in InnateDB. Organism: Homo sapiens.

RNF2 (RING1B) physically associates with DDX31 (physical association). anti bait coimmunoprecipitation, epithelial cell, prostate gland, PMID 24457600